Possible Homo sapiens genes, matched automatically to the figure's text: SPOP, DAXX, NHS
Possible Mus musculus genes, matched automatically to the figure's text: Spop, tb, Daxx

Caption: LLPS in cancer. a Speckle-type POZ protein (SPOP) can phase-separate with its substrates and cullin3-RING ubiquitin ligase to form condensates, which promote the degradation of its substrates via the ubiquitin-proteasome system. SPOP consists of a substrate-binding meprin and TRAF homology (MATH) domain and two dimerization domains, BTB and BACK. The self-association by two dimerization domains and the multievent interactions between MATH domain and substrates are necessary for the phase separation of SPOP. Cancer-associated mutations in the MATH domain disrupt the formation of SPOP condensate by preventing the interaction between substrates and SPOP. b The transcriptional coactivators Yes-associated protein (YAP) and transcriptional coactivator with PDZ-binding motif (TAZ) can activate the transcription of various genes via LLPS. The Hippo signaling pathway can inhibit the formation of YAP/TAZ condensates. However, the Hippo signaling pathway is inactivated in many cancers. Therefore, the accumulation of TAZ and YAP can largely activate the transcription of proto-oncogenes via phase separation, promoting cell proliferation and anti-PD-1 immunotherapy resistance via LLPS. The intrinsically disordered TA and CC domains are essential for the formation of YAP condensates, whereas the CC and WW domains are vital for TAZ phase separation
Paper: Liquid–liquid phase separation in human health and diseases. Bin Wang, et al. Signal Transduct Target Ther. 2021;6:290. PMC8326283, F8
Pathway figure: Liquid–liquid phase separation in human health and diseases
